Caption: Model for branched signaling pathway of Lvr hybrid two-component system: An unknown input signal modulates the autokinase activity of N-terminal HK module in LvrA. Upon switching to a kinase-on state, there would be phosphotransfer to its downstream HRR module, as well as to LvrB in a branched pathway. Alternatively, LvrB can be activated by a small molecule signal such as AcP (Acetyl Phosphate). After phosphotransfer events, Lvr proteins influence the expression of virulence and motility genes either by activation of putative downstream RRs or by protein-protein interactions.
Paper: Lvr, a Signaling System That Controls Global Gene Regulation and Virulence in Pathogenic Leptospira. Haritha Adhikarla, et al. Front Cell Infect Microbiol. 2018;8:45. PMC5863495, F7
Pathway figure: Model for branched signaling pathway of Lvr hybrid two-component system: An unknown input signal modulates the autokinase activity of N-terminal HK module in LvrA
